EC 3.4.23.30: pycnoporopepsin

Reaction catalysed:
- Specificity similar to pepsin A, but narrower, cleaving only three bonds in the B chain of insulin: 14-Ala-|-Leu-15, 16-Tyr-|-Leu-17, and 24-Phe-|-Phe-25
Other names: proteinase Ia
Comments:
- From the basidiomycete Pycnoporus sanguineus, formerly known as P.coccineus and Trametes sanguinea.
- Formerly EC 3.4.4.17 and EC 3.4.23.6.
Class: Hydrolases (EC 3.-.-.-) > Acting on peptide bonds (peptidases) (EC 3.4.-.-) > Aspartic endopeptidases (EC 3.4.23.-)
